SynGO synapse annotation of Stx6
GO-CAM causal activity model. Organism: Rattus norvegicus.
Rationale: Rizzoli et al perform immunofluorescent staining of hippocampal neurons for SV marker protein synaptophysin I and syntaxin-6. The data demonstrates significant overlap in the signals for both proteins, which suggests presynaptic localization of syntaxin.-6. Supporting data for this finding is delivered by immunoblotting of fractions from rat brain subcellular fractionation (similar to Takamori et al 2006, Cell), which shows modest, however clear, enrichment of stx6 in SVs. Furthermore, immunoEM images with antibody against syntaxin 6 show that the protein is present on small vesicular membranes containing synaptic vesicle proteins. Syntaxin 6 forms a fusion complex with EE SNAREs vti1a, VAMP4 and syntaxin-13, see Brandhorst, D et al, PNAS, 2009, PMID: 16469845). The presence on a subset of purified SV supports the view that the protein is localized predominantly to presynaptic early endosomes involved in SV-recycling. 12/2/2018 Pim - Based on the known transmembrane topology of the protein, the "integral component of ... membrane" term was chosen.. Experimental description: Preparation of subcellular fractions Synaptic vesicles were prepared as described (21). Synaptosomes were prepared from adult rats by discontinuous Ficoll gradient centrifugation.

Annotated activities:
1. activity of Stx6 [PMID 17004320]
   occurs in: synaptic vesicle membrane (part of hippocampal formation) [PMID 17004320]

Gene products: Stx6